Protoporphyrin-IX biosynthesis in Rhodobacter capsulatus (Rhodopseudomonas capsulata)

Class: Porphyrin-containing compound metabolism

Sub-pathway: coproporphyrinogen-III from 5-aminolevulinate
Step 1 of 4: Delta-aminolevulinic acid dehydratase, gene hemB, UniProt P42504, EC 4.2.1.24
  2 5-aminolevulinate = porphobilinogen + 2 H2O + H(+) [RHEA:24064] PMID:15555082
Step 4 of 4: Uroporphyrinogen decarboxylase, gene hemE, UniProt P42503, EC 4.1.1.37
  uroporphyrinogen III + 4 H(+) = coproporphyrinogen III + 4 CO2 [RHEA:19865]
  Location: Cytoplasm
  Function: Catalyzes the decarboxylation of four acetate groups of uroporphyrinogen-III to yield coproporphyrinogen-III.
  Evidence for the pathway: by sequence model
